Candidate Homo sapiens genes, from OCR of the figure and alias matching: BAX, CTNNB1, CGA, MTOR

Caption: Natural products target ROS, P53, mTOR, NF-κB, β-catenin and other signaling pathways to regulate apoptosis and play a role in intervening CRC. Created with Biorender.com
Paper: Natural products target programmed cell death signaling mechanisms to treat colorectal cancer. Ya Zheng, et al. Front Pharmacol. 2025;16(NA). PMC12058791, F2
Pathway figure: Natural products target ROS, P53, mTOR, NFKB, Beta-catenin and other signaling pathways to regulate apoptosis and play a role in intervening CRC
